MNXR154449: 1-Acylglycerol-3-Phosphate O-Acyltransferase 1 (C18:2)

Reaction: Phosphatidic acid (homo sapiens) (MNXM1107824) + CoA (MNXM727276) = Lysophosphatidic acid (homo sapiens) (MNXM734214) + (9Z,12Z)-octadecadienoyl-CoA (MNXM735506)
Not balanced or not checked.
Compounds:
- Phosphatidic acid (homo sapiens) (MNXM1107824; biggM:pa_hs), C5H5O8P*2, charge -2, SMILES [*]C(=O)OCC(COP(=O)([O-])[O-])OC([*])=O
- CoA (MNXM727276; chebi:57287), C21H32N7O16P3S, charge -4, SMILES CC(C)(COP(=O)([O-])OP(=O)([O-])OC[C@H]1O[C@@H](N2C=NC3=C2N=CN=C3N)[C@H](O)[C@@H]1OP(=O)([O-])[O-])[C@@H](O)C(=O)NCCC(=O)NCCS
- Lysophosphatidic acid (homo sapiens) (MNXM734214; biggM:alpa_hs), C21H41O7P, charge 0, SMILES CCCCCCCC/C=C\CCCCCCCC(=O)OCC(O)COP(=O)(O)O
- (9Z,12Z)-octadecadienoyl-CoA (MNXM735506; chebi:57383), C39H62N7O17P3S, charge -4, SMILES CCCCC/C=C\C/C=C\CCCCCCCC(=O)SCCNC(=O)CCNC(=O)[C@H](O)C(C)(C)COP(=O)([O-])OP(=O)([O-])OC[C@H]1O[C@@H](N2C=NC3=C2N=CN=C3N)[C@H](O)[C@@H]1OP(=O)([O-])[O-]

The same reaction in each source database:
- BiGG AGPAT4 (1-Acylglycerol-3-Phosphate O-Acyltransferase 1 (C18:2)): Coenzyme A + Phosphatidic acid (homo sapiens) = Lysophosphatidic acid (homo sapiens) + Linoleic coenzyme A
